Reaction: 1,2-Diacyl-sn-glycerol(16:1(9Z)/20:5(5Z,8Z,11Z,14Z,17Z)) + Phosphatidylethanolamine(16:1(9Z)/18:2(9Z,12Z)) = Triacylglycerol (16:1(9Z)/20:5(5Z,8Z,11Z,14Z,17Z)/18:2(9Z,12Z)) + a 1-acyl-sn-glycero-3-phosphoethanolamine (n-C16:1)
Not balanced or not checked.
Compounds:
- 1,2-Diacyl-sn-glycerol(16:1(9Z)/20:5(5Z,8Z,11Z,14Z,17Z)) (MNXM1091529; biggM:12dgr1619Z205n3)
- Phosphatidylethanolamine(16:1(9Z)/18:2(9Z,12Z)) (MNXM1093859; biggM:pe1619Z182n6)
- Triacylglycerol (16:1(9Z)/20:5(5Z,8Z,11Z,14Z,17Z)/18:2(9Z,12Z)) (MNXM1094207; biggM:tag1619Z205n3182n6)
- a 1-acyl-sn-glycero-3-phosphoethanolamine (n-C16:1) (MNXM6601; metacycM:CPD0-2151), C21H42NO7P, charge 0, SMILES CCCCCCCCC=CCCCCCC(=O)OC[C@@H](O)COP(=O)([O-])OCC[NH3+]

The same reaction in each source database:
- BiGG: 1-Acyl-sn-glycero-3-phosphoethanolamine (n-C16:1) + Triacylglycerol (16:1(9Z)/20:5(5Z,8Z,11Z,14Z,17Z)/18:2(9Z,12Z)) = 1,2-Diacyl-sn-glycerol(16:1(9Z)/20:5(5Z,8Z,11Z,14Z,17Z)) + Phosphatidylethanolamine(16:1(9Z)/18:2(9Z,12Z))

Names: Phospholipid: diacylglycerol acyltransferase (16:1(9Z)/20:5(5Z,8Z,11Z,14Z,17Z)/18:2(9Z,12Z))

Source identifiers: BiGG PLDAGAT_HDE_EPA_LNA_PE_11_c
MetaNetX MNXR161317
